Regulated entity: NEURL3
Type: protein
Organism: Homo sapiens
Identifier: Q96EH8
Protein name: E3 ubiquitin-protein ligase NEURL3

Curated causal relations that act on it:
1. Ub:E2 (complex: E2 conjugating enzyme, Ubiquitin) up-regulates the activity of NEURL3 by ubiquitination.
  Evidence (PMID 34199813; Homo sapiens): The ubiquitination process is mediated sequentially by three classes of enzymes consisting of a Ub-activating enzyme E1, a Ub-conjugating enzyme E2, and a Ub ligase E3. Ub is first activated by E1 in an adenosine 5′-triphosphate (ATP)-dependent manner t